L-threonine degradation via oxydo-reductase pathway in Shewanella putrefaciens (strain CN-32 / ATCC BAA-453)

Class: Amino-acid degradation

Sub-pathway: glycine from L-threonine
Step 1 of 2: L-threonine 3-dehydrogenase, gene tdh (Sputcn32_3902), UniProt A4YCC5, EC 1.1.1.103
  L-threonine + NAD(+) = (2S)-2-amino-3-oxobutanoate + NADH + H(+) [RHEA:13161]
  Cofactors: Zn(2+)
  Location: Cytoplasm
  Evidence for the pathway: by sequence model
